Type: synthetic organic

Targets:
- mGlu5 receptor [Grm5] (allosteric modulator, positive; pKi 6.8; rat; PMID 16722652)
- mGlu5 receptor [GRM5] (allosteric modulator, positive, selective; pEC50 8.0; human; PMID 16722652)

Ligand: VU-1545